Pathway: AMPK Signaling
Organism: Homo sapiens
SIGNOR pathway: SIGNOR-AMPK

Maintaining a balanced level of ATP (the immediate source of cellular energy) is essential for the proper functioning of all living cells. AMP-activated protein kinase (AMPK) is a master regulator of cellular energy homeostasis: AMP-activated protein kinase (AMPK) is activated in response to a fall in ATP (concomitant with a rise in ADP and AMP) level, resulting in the activation of catabolic processes and the inhibition of anabolic processes.

Causal relations, from stimulus to outcome:
- INS (Insulin) [extracellular] up-regulates the activity of INSR [receptor] by binding.
  Evidence (PMID 2550426; Homo sapiens): Our previous studies indicated that amino acid residues 240-250 in the cysteine-rich region of the human insulin receptor alpha-subunit constitute a site in which insulin binds.
  Evidence (PMID 16956584; Cricetulus griseus): Insulin binds to the alpha subunit of the insulin receptor (IR) on the cell surface.
- Starvation (stimulus) [extracellular] up-regulates AMPK (complex) (indirect).
  Evidence (PMID 20810907; Homo sapiens, myotube): L6 myotubes were incubated in serum-containing or serum-free medium for 3 h. Levels of phosphorylated AMPK, Akt, and ATM were greater in serum-starved cells than in control cells.
  Evidence (PMID 23000343; Homo sapiens): Starvation-induced autophagy is regulated by mitochondrial reactive oxygen species leading to AMPK activationSTARV
- Starvation (stimulus) [extracellular] up-regulates the activity of SIRT1 (indirect).
  Evidence (PMID 15744310; Homo sapiens, liver; AMPK pathway): We show here that the Sir2 homologue, SIRT1—which modulates ageing in several species —controls the gluconeogenic/glycolytic pathways in liver in response to fasting signals through the transcriptional coactivator PGC-1α. A nutrient signalling response that is mediated by pyruvate induces SIRT1 protein in liver during fasting.
- STRADA (STE20-related kinase adapter protein alpha) up-regulates the activity of STK11 by binding.
  Evidence (PMID 12805220; Homo sapiens): Endogenous LKB1 and STRAD form a complex in which STRAD activates LKB1, resulting in phosphorylation of both partners.LKB1 phosphorylates STRAD at Thr329 and Thr419
- ERK1/2 (protein family: MAPK3, MAPK1) up-regulates the activity of RPS6KA1 by phosphorylation at Thr359 (DTEFTSRtPKDSPGI), Ser380 (HQLFRGFsFVATGLM), Ser221 (DHEKKAYsFCGTVEY), Ser732 (RRVRKLPsTTL), Ser363 (TSRTPKDsPGIPPSA), Thr573 (AENGLLMtPCYTANF).
  Evidence (PMID 9430688; Chlorocebus aethiops, COS cell): Several lines of evidence indicate that the mapkap-k1 isoforms are also activated by mapks in vivo via the ras-dependent protein kinase cascade that is triggered by growth factors or tumor-promoting phorbol esters, such as phorbol 12-myristate 13-acetate (pma). here we identify six sites in mapkap-k1a that become phosphorylated in transfected cos-1 cells. The inactive form of mapkap-k1a in unstimulated cells is partially phosphorylated at ser222 and ser733. Stimulation with phorbol 12-myristate 13-acetate induces the phosphorylation of thr360, ser364, thr574, and ser381 and increases the phosphorylation of ser222 and ser733.
- ERK1/2 (protein family) down-regulates the activity of STK11 by phosphorylation at Ser428 (SSKIRRLsACKQQ).
  Evidence (PMID 25846811; Homo sapiens): Directly and/or through the activation of p90RSK, ERK phosphorylates LKB-1 at Ser325 and Ser428. The phosphorylation of LKB-1 causes the dissociation of LKB-1 from AMPK, resulting in the impaired activation of AMPK.
- INSR (Insulin receptor) [receptor] up-regulates the activity of IRS1 by phosphorylation at Tyr632 (GRKGSGDyMPMSPKS), Tyr1229 (SSEDLSAyASISFQK), Tyr465 (GEEELSNyICMGGKG), Tyr612 (TLHTDDGyMPMSPGV), Tyr896 (EPKSPGEyVNIEFGS), Tyr941 (EETGTEEyMKMDLGP), Tyr989 (VPSSRGDyMTMQMSC).
  Evidence (PMID 11416002; Rattus norvegicus): All known IRS proteins contain multiple YXXM motifs that upon phosphorylation by activated insulin re- ceptors Tyr(612) and Tyr(632) in human insulin receptor substrate-1 are important for full activation of insulin-stimulated phosphatidylinositol 3-kinase activity and translocation of GLUT4 in adipose cells
  Evidence (PMID 7651388; Cricetulus griseus, CHO cell): Therefore, during insulin stimulation irs-1 undergoes tyrosine phosphorylation, and a portion of tyrosine phosphorylated irs-1 associated with the insulin receptor. The insulin receptor substrate-1 (irs-1) is rapidly phosphorylated on several tyrosine residues by the activated insulin receptor. Insulin signals are mediated through tyrosine phosphorylation of specific proteins such as insulin receptor substrate 1 (irs-1) and shc by the activated insulin receptor (ir).
  Evidence (PMID 7651388; Rattus norvegicus): All known IRS proteins contain multiple YXXM motifs that upon phosphorylation by activated insulin receptors A previous study using phosphopeptides suggested that tyrosine-phosphorylated YXXM motifs at positions 608 and 939 in rat IRS-1 bind with high affinity to SH2 domains of p85, and motifs at positions 460 and 987 bind with lower affinity (10).
  Evidence (PMID 12220227; Homo sapiens, adipocyte): Here we show that stimulation by insulin of freshly isolated primary adipocytes resulted in the expected rapid tyrosine phosphorylation of the insulin receptor, IRS-1 and IRS-3. Inhibition of PI 3-kinase enhanced the insulin-stimulated phosphorylation of IRS-1 on (i) Tyr(612) and Tyr(941) (p85 binding sites), concomitant with an increased association of the p85 subunit of PI 3-kinase; (ii) Tyr(896) (a Grb2 binding site); and (iii) Tyr(1229) (an SHP-2 binding site), although little or no binding of SHP-2 to IRS-1 was detectable under any conditions.
- RPS6KA1 (Ribosomal protein S6 kinase alpha-1) down-regulates the activity of STK11 by phosphorylation at Ser428 (SSKIRRLsACKQQ).
  Evidence (PMID 25846811; Homo sapiens, leukemia cell): Negative regulation of the LKB1/AMPK pathway by ERK in human acute myeloid leukemia cellsBRAFV600E activates downstream molecules, including ERK and p90 ribosomal S6 kinase (RSK), and leads to the phosphorylation of LKB-1 at Ser428 by these kinases. This cascade results in the dissociation of LKB1 from AMPK.
- RPS6KA1 up-regulates the activity of CREB1 [nuclear factor] by phosphorylation at Ser119 (EILSRRPsYRKILND).
  Evidence (PMID 10558990; Homo sapiens): The rsks phosphorylate the trascription factor creb at serine 133 to promote cell survival.
- RPS6KA1 down-regulates the activity of TSC (complex) by phosphorylation.
  Evidence (PMID 15342917; Homo sapiens, HEK-293 cell): The mitogen-activated protein kinase (mapk)-activated kinase, p90 ribosomal s6 kinase (rsk) 1, was found to interact with and phosphorylate tuberin at a regulatory site, ser-1798, located at the evolutionarily conserved c terminus of tuberin. Rsk1 phosphorylation of ser-1798 inhibits the tumor suppressor function of the tuberin/hamartin complex, resulting in increased mtor signaling to s6k1
- RPS6KA1 up-regulates mTORC1 (complex) by phosphorylation.
  Evidence (PMID 18722121; Homo sapiens): Ser719, ser721, and ser722 are the predominant rsk-dependent phosphorylation sites in raptor raptor phosphorylation regulates mtorc1 activity
- STK11 (Serine/threonine-protein kinase STK11) up-regulates AMPK (complex) by phosphorylation.
  Evidence (PMID 14614828; in vitro): We demonstrated that lkb1 phosphorylates ampk on the activation loop threonine (thr172) within the catalytic subunit and activates ampk in vitro. Here, we have investigated whether lkb1 corresponds to the major ampkk activity present in cell extracts. Ampkk purified from rat liver corresponds to lkb1, and blocking lkb1 activity in cells abolishes ampk activation in response to different stimuli
  Evidence (PMID 14976552; Homo sapiens): We demonstrated that lkb1 phosphorylates ampk on the activation loop threonine (thr172) within the catalytic subunit and activates ampk in vitro. Here, we have investigated whether lkb1 corresponds to the major ampkk activity present in cell extracts. Ampkk purified from rat liver corresponds to lkb1, and blocking lkb1 activity in cells abolishes ampk activation in response to different stimuli
- STK11 up-regulates the activity of AMPK (complex) by phosphorylation.
  Evidence (PMID 14976552; in vitro): We recently demonstrated that the LKB1 tumour suppressor kinase, in complex with the pseudokinase STRAD and the scaffolding protein MO25, phosphorylates and activates AMP_activated protein kinase (AMPK).
- SIRT1 (NAD-dependent protein deacetylase sirtuin-1) up-regulates the activity of PPARGC1A [nuclear factor] by deacetylation.
  Evidence (PMID 20640476; Homo sapiens): AMPK can directly phosphorylate PGC-1a at Thr177 and Ser538 in in vitro assays PGC-1a phosphorylation might not directly affect its intrinsic coactivation activity, but, rather, release it from its repressor protein p160myb [79] and/or allow deacetylation and subsequent activation by SIRT1
  Evidence (PMID 24003218; Mus musculus, skeletal muscle): SIRT1 overexpression reduces muscle wasting by blocking the activation of FoxO1 and 3 SIRT1 activation has been reported to increase dramatically endurance exercise through the activation of PGC-1_ in muscle, which stimulates fatty acid oxidation
- SIRT1 up-regulates the quantity of PPARGC1A [nuclear factor] by transcriptional regulation (indirect).
  Evidence (PMID 19553684; Homo sapiens): Collectively, these data indicate that SIRT1 controls PGC-1alpha gene expression in skeletal muscle and that MyoD is a key mediator of this action
- SIRT1 up-regulates the activity of AKT (protein family) by deacetylation at Lys14 (VKEGWLHkRGEYIKT).
  Evidence (PMID 21775285; Mus musculus, heart): We show that Akt and PDK1 are acetylated at lysine residues in their pleckstrin homology domains, which mediate PIP(3) binding. Acetylation blocked binding of Akt and PDK1 to PIP(3), thereby preventing membrane localization and phosphorylation of Akt. Deacetylation by SIRT1 enhanced binding of Akt and PDK1 to PIP(3) and promoted their activation.
- AMPK (complex: PRKAB2, PRKAG1, PRKAA2, PRKAA1, PRKAG3, PRKAG2, PRKAB1) up-regulates INSR [receptor] by phosphorylation.
  Evidence (PMID 22207502; Homo sapiens, muscle): Ampk phosphorylates and activates theinsulinreceptor, providing a direct link between ampk and theinsulin pathway.
- AMPK (complex) up-regulates the activity of FOXO3 [nuclear factor] by phosphorylation at Ser588 (QTLSDSLsGSSLYST), Ser555 (RALSNSVsNMGLSES), Thr179 (SSPDKRLtLSQIYEW), Ser626 (SLECDMEsIIRSELM), Ser413 (GLMQRSSsFPYTTKG), Ser399 (DNITLPPsQPSPTGG).
  Evidence (PMID 17711846; Homo sapiens): Phosphorylation by AMPK leads to the activtion of FOXO3 transcriptional activity without affecting FOXO3 subcellular localization.
  Evidence (PMID 17900900; Homo sapiens): We have recently found that AMPK phosphorylates human FOXO3 in mammalian cells at novel regulatory sites that are distinct from the AKT sites
- AMPK (complex) up-regulates the activity of PFKFB2 by phosphorylation at Ser466 (PVRMRRNsFTPLSSS).
  Evidence (PMID 20640476; Homo sapiens): The decreased glycogen synthesis rates upon acute AMPK activation are generally coupled to an increase in the glycolytic flux, thanks to the activation of 6-phosphofructo-2-kinase (PFK-2) through direct phosphorylation on Ser466 [35]. PFK-2 catalyzes the synthesis of fructose 2,6-bisphosphate, a potent stimulator of glycolysis. Therefore, activation of AMPK rapidly mobilizes glucose into ATP-generating processes.
- AMPK (complex) up-regulates the activity of PPARGC1A [nuclear factor] by phosphorylation at Thr178 (NHNHRIRtNPAIVKT).
  Evidence (PMID 20640476; Homo sapiens): AMPK can directly phosphorylate PGC-1a at Thr177 and Ser538 in in vitro assays PGC-1a phosphorylation might not directly affect its intrinsic coactivation activity, but, rather, release it from its repressor protein p160myb [79] and/or allow deacetylation and subsequent activation by SIRT1
- AMPK (complex) up-regulates the activity of TSC (complex) by phosphorylation; acting in AMPK.
  Evidence (PMID 16959574; Mus musculus, MEF cell): GSK3 inhibits the mTOR pathway by phosphorylating TSC2 in a manner dependent on AMPK-priming phosphorylation
- AMPK (complex) up-regulates the activity of ULK1/Atg13/Fip200 (complex) by phosphorylation.
  Evidence (PMID 23863160; Homo sapiens): Under energy deprivation, AMPK positively regulates ULK1 to induce autophagy, with various studies revealing that AMPK binds to and phosphorylates ULK1
- PFKFB2 (6-phosphofructo-2-kinase/fructose-2,6-bisphosphatase 2) up-regulates Glycolysis (phenotype) (indirect).
  Evidence (PMID 20640476; Homo sapiens): The decreased glycogen synthesis rates upon acute AMPK activation are generally coupled to an increase in the glycolytic flux, thanks to the activation of 6-phosphofructo-2-kinase (PFK-2) through direct phosphorylation on Ser466 [35]. PFK-2 catalyzes the synthesis of fructose 2,6-bisphosphate, a potent stimulator of glycolysis. Therefore, activation of AMPK rapidly mobilizes glucose into ATP-generating processes.
- IRS1 (Insulin receptor substrate 1) up-regulates the activity of PIK3CA by binding.
  Evidence (PMID 20966354; Homo sapiens): Irs proteins are capable of both regulating and activating pi3k, depending on the cell of origin.
- ULK1/Atg13/Fip200 (complex: ATG13, ULK1, RB1CC1) down-regulates the activity of AMPK (complex) by phosphorylation.
  Evidence (PMID 21460634; Homo sapiens): Here we report that ulk1/2 in turn phosphorylates all three subunits of ampk and thereby negatively regulates its activity. Thus, we propose that ulk1 is not only involved in the induction of autophagy, but also in terminating signaling events that trigger autophagy. In our model, phosphorylation of ampk by ulk1 represents a negative feedback circuit.
- ULK1/Atg13/Fip200 (complex) down-regulates the activity of mTORC1 (complex) by phosphorylation.
  Evidence (PMID 23863160; Homo sapiens): Raptor phosphorylation by ULK1 was sufficient to completely block Rheb-induced mTORC1 activity in cells as well as mTORC1 kinase activity invitro
- ULK1/Atg13/Fip200 (complex) up-regulates Autophagy (phenotype) (indirect).
  Evidence (PMID 23863160; Homo sapiens): In mammals, two protein complexes, namely the ULK1/Atg13/FIP200 (200kDa focal adhesion kinase family-interacting protein) complex and the Beclin/Vps34 complex, function jointly to produce the phagophore membrane, the initial phase of autophagosome formation.
- TSC (complex: TSC2, TSC1) down-regulates the activity of RHEB as a GTPase-activating protein.
  Evidence (PMID 15340059; Homo sapiens): Tsc2 functions as a gap to inhibit rheb activity. Tsc2 displays gap (gtpase-activating protein) activity specifically towards the small g protein rheb and inhibits its ability to stimulate the mtor signaling pathway. It has recently been shown that tsc2 has gtpase-activating protein (gap) activity towards the ras family small gtpase rheb (ras homolog enriched in brain), and tsc1/2 antagonizes the mtor signaling pathway via stimulation of gtp hydrolysis of rheb.
- mTORC1 (complex: MTOR, RPTOR, DEPTOR, AKT1S1, MLST8) down-regulates the activity of ULK1/Atg13/Fip200 (complex) by phosphorylation.
  Evidence (PMID 23863160; Homo sapiens): Several studies published simultaneously illustrated that the equivalent mammalian ULK1Atg13FIP200 complex was also negatively regulated by mTORC1 in an analogous manner [17,18,24]. In mammalian cells, amino acid starvation or rapamycin treatment causes dephosphorylation of both Atg13 and ULK1, indicating that an mTORC1 input regulates the ULK1Atg13FIP200 complex mTORC1 modulates the kinase activity of ULK1 directly, with rapamycin treatment of cells leading to enhanced ULK1 kinase activity, whereas Rheb overexpression causes a decrease in ULK1 kinase activity
- mTORC1 (complex) down-regulates Autophagy (phenotype) (indirect).
  Evidence (PMID 23863160; Homo sapiens): Historically, it was known that autophagy was switched off when mTORC1 was active and that inhibition of mTORC1 was a potent autophagy inducer.
- mTORC1 (complex) up-regulates Proliferation (phenotype) (indirect).
  Evidence (PMID 20508131; Homo sapiens, HEK-293 cell): The mammalian target of rapamycin complex 1 (mTORC1) integrates mitogen and nutrient signals to control cell proliferation and cell size.
- AKT (protein family: AKT1, AKT2, AKT3) destabilizes FOXO3 [nuclear factor] by phosphorylation at Ser253 (APRRRAVsMDNSNKY), Thr32 (QSRPRSCtWPLQRPE), Ser315 (DFRSRTNsNASTVSG).
  Evidence (PMID 19951971): AKT phosphorylates FOXO3a at three conserved sites (Thr32, Ser253 and Ser315), therefore creating binding sites for the 14-3-3 chaperone proteins and leading to the active export of FOXO3a to the cytoplasm where it is targeted for proteasomal degradation.
- AKT (protein family) down-regulates the activity of TSC (complex) by phosphorylation.
  Evidence (PMID 19593385; Mus musculus, 3T3-L1 cell): In examining the requirements for different Akt-mediated phosphorylation sites on TSC2, we find that only TSC2 mutants lacking all five previously identified Akt sites fully block insulin-stimulated mTORC1 signaling in reconstituted Tsc2 null cells, and this mutant also inhibits adipogenesis
- FOXO3 (Forkhead box protein O3) [nuclear factor] up-regulates the activity of Autophagy (phenotype) (indirect).
  Evidence (PMID 22931788; Homo sapiens, HEK-293 cell; AMPK signaling): Forkhead box O (FOXO) transcriptional protein family members, including FOXO1 and FOXO3, are involved in the modulation of autophagy. However, whether there is redundancy between FOXO1 and FOXO3 in the ability to induce autophagy remains unclear. In this study, we showed that FOXO3 induced a transcription-dependent autophagy, and FOXO1 was required for this process.
- CREB1 (Cyclic AMP-responsive element-binding protein 1) [nuclear factor] up-regulates Proliferation (phenotype) (indirect).
  Evidence (PMID 20660310; Mus musculus, lung): Beta-catenin/CBP-driven transcription is critical for maintenance of an undifferentiated/proliferative state
- PPARGC1A (Peroxisome proliferator-activated receptor gamma coactivator 1-alpha) [nuclear factor] up-regulates Gluconeogenesis (phenotype) (indirect).
  Evidence (PMID 20640476; Homo sapiens): However, in contrast to the role of AMPK, most reports to date indicate that PGC-1a induces gluconeogenesis
- PIK3CA (Phosphatidylinositol 4,5-bisphosphate 3-kinase catalytic subunit alpha isoform) up-regulates the quantity of PIP3 (small molecule) [receptor] by chemical modification.
  Evidence (PMID 24647478; Homo sapiens; AKT is a serine-threonine protein kinase that plays important roles in cell growth, proliferation and apoptosis. It is activated after binding to phosphatidylinositol phosphates (PIPs) with phosphate s at positions 3, 4 and 3,4,5 on the inositol ring): Stimulation of tyrosine kinase receptors initiates a signaling cascade that activates pi3k. Activated pi3k uses pip2 to generate pip3, which recruit akt to the plasma membrane through its pleckstrin homology (ph) domain, permitting its activation by pdks.
  Evidence (PMID 24367090; Homo sapiens; AKT is a serine-threonine protein kinase that plays important roles in cell growth, proliferation and apoptosis. It is activated after binding to phosphatidylinositol phosphates (PIPs) with phosphate s at positions 3, 4 and 3,4,5 on the inositol ring): Insulin activation of phosphoinositide 3-kinase (pi3k) signaling regulates glucose homeostasis through the production of phosphatidylinositol 3,4,5-trisphosphate (pip3). The dual-specificity phosphatase and tensin homolog deleted on chromosome 10 (pten) blocks pi3k signaling by dephosphorylating pip3, and is inhibited through its interaction with phosphatidylinositol 3,4,5-trisphosphate-dependent rac exchanger 2
- RHEB (GTP-binding protein Rheb) up-regulates the activity of mTORC1 (complex).
  Evidence (PMID 19299511; Mus musculus, 3T3-L1 cell): These results suggest that Rheb induces alteration in the binding of 4E-BP1 with mTORC1 to regulate mTORC1 activation.
  Evidence (PMID 19222999; Homo sapiens): Recent studies document that Rheb activates mTORC1 via direct, GTP-dependent interaction with the peptidyl-prolyl-cis/trans-isomerase FKBP38, which is proposed to act as an inhibitor of mTORC1.
- PIP3 (small molecule) [receptor] up-regulates the activity of PDPK1 by chemical activation.
  Evidence (PMID 9094314; in vitro): We tested the kinase in the presence of several inositol phospholipids and found that only low micromolar concentrations of the D enantiomers of either phosphatidylinositol 3,4,5-triphosphate (PtdIns(3,4,5)P3) or PtdIns(3,4)P2 were effective in potently activating the kinase, which has been named PtdIns(3,4,5)P3-dependent protein kinase-1 (PDK1)
- PIP3 (small molecule) [receptor] up-regulates the activity of PDPK1 by relocalization.
  Evidence (PMID 21798082; Homo sapiens): Pip3 acts in turn as a docking site for two kinases, phosphoinositide-dependent kinase 1 (PDK1) and AKT, and the subsequent phosphorylation of AKT at serine 308 by PDK1, leading to AKT activation.
  Evidence (PMID 9637919; Chlorocebus aethiops): In response to PDGF, binding of ptdlns (3,4,5)p3 and/or ptdlns(3,4)p2 to the PH domain of PDK-1 causes its translocation to the plasma membrane where it co-localises with PKB, significantly contributing to the scale of PKB activation.
- PDPK1 (3-phosphoinositide-dependent protein kinase 1) up-regulates the activity of AKT (protein family) by phosphorylation at Thr308 (KDGATMKtFCGTPEY).
  Evidence (PMID 10226025; Rattus norvegicus, brain): Protein kinase B (PKB) is activated by phosphorylation of Thr308 and of Ser473. Thr308 is phosphorylated by the 3-phosphoinositide-dependent protein kinase-1 (PDK1) but the identity of the kinase that phosphorylates Ser473 (provisionally termed PDK2) is unknown.
  Evidence (PMID 9512493; Homo sapiens, muscle, skeletal muscle, myotube): The activation of PKBbeta and PKBamma by PDK11 was accompanied by the phosphorylation of the residues equivalent to Thr308 in PKBalpha, namely Thr309 (PKBbeta) and Thr305 (PKBgamma)
  Evidence (PMID 15743829; Homo sapiens): 3-phosphoinositide-dependent kinase 1 (PDK1) phosphorylates the activation loop of a number of protein serine/threonine kinases of the AGC kinase superfamily, including protein kinase B (PKB; also called Akt),

Genes: AKT1, AKT1S1, AKT2, AKT3, ATG13, CREB1, DEPTOR, FOXO3, INS, INSR, IRS1, MAPK1, MAPK3, MLST8, MTOR, PDPK1, PFKFB2, PIK3CA, PPARGC1A, PRKAA1, PRKAA2, PRKAB1, PRKAB2, PRKAG1, PRKAG2, PRKAG3, RB1CC1, RHEB, RPS6KA1, RPTOR, SIRT1, STK11, STRADA, TSC1, TSC2, ULK1